Control of cell adhesion during neuronal migration
Sticky situations: recent advances in control of cell adhesion during neuronal migration. David J. Solecki. Curr Opin Neurobiol. ;22(5):791-798. PMC3551464, F1

A. During glial-guided of migration of CNS neurons in the developing mammalian brain neurons are polarized in the direction of migration (arrow). A leading process extends in the direction of migration, cytoplasmic organelles like the centrosome (blue circle) are often found where the leading process tapers into the neuronal cell body and the nucleus (grey oval) is located in rear the cell body. Similar to what is observed in other migrating cells, a gradient of adhesive contacts exist where neurons contact a migration substrate (glial fiber is shaded grey, adhesions are depicted in red): new adhesions are primarily located in the leading process, stable adhesions near the soma and adhesions are removed near the rear of the soma. B. Summary of recently reported signaling pathways that control adhesion receptor endocytosis: ASTN1 endocytosis is controlled by ASTN2 and dynamin in CGNs, Integrin receptor endocytosis occurs at the rear of migrating SVZa neurons via dynamin and N-Cadherin surface levels is regulated via endocytic recycling controlled by the Rab5, 7 and 11 GTPases. C. Summary of recently reported signaling pathways that control adhesion trafficking to the neuronal cell surface. JAM-C trafficking is facilitated by the Pard3A component of the PAR complex and is negatively regulated by the Siah E3 ubiquitin ligase. A RELN, Dab1 and Rap1A dependent pathway controls multipolar transition and final cortical plate positioning by regulating N-Cadherin. The precise mechanisms controlling receptor exocytosis are currently unclear.

Automatic matches of the figure's words to Homo sapiens gene names (unchecked): SIAH2, RELN, ASTN2, DAB1, RAP1A, ASTN1, CDH2
